MNXR157789: Transport of GlnLysTrp, Extracellular

Reaction: PMF [side 1] + Gln-Lys-Trp [side 1] = PMF [side 2] + Gln-Lys-Trp [side 2]
Mass and charge balanced. Transport between compartments.

The same reaction in each source database:
- BiGG GLNLYSTRPt (Transport of GlnLysTrp, Extracellular): H+ [cytosol] + Glutaminyl-Lysyl-Tryptophan [cytosol] = H+ [extracellular] + Glutaminyl-Lysyl-Tryptophan [extracellular]
- VMH GLNLYSTRPt: h [extracellular] + Glutaminyl-Lysyl-Tryptophan [extracellular] => h [cytosol] + Glutaminyl-Lysyl-Tryptophan [cytosol]
